Mineral Oil
Meriones unguiculatus, Comparative Toxicogenomics Database, MeSH D008899

Mineral Oil results in increased expression of protein:
- AR, ESR1 (PMID 31568827)

Effects on cell and tissue processes:
- Mineral Oil results in increased estrogen biosynthetic process, in Serum (PMID 31568827)
- [Mineral Oil results in increased estrogen biosynthetic process] which results in increased abundance of Estradiol, in Serum (PMID 31568827)
